MNXR153474: Linoleoyl-CoA hydrolase (18:2(9Z,12Z))

Reaction: (9Z,12Z)-octadecadienoate + H(+) + CoA = (9Z,12Z)-octadecadienoyl-CoA + H2O
Mass and charge balanced.
Compounds:
- (9Z,12Z)-octadecadienoate (MNXM1108069; chebi:30245), C18H31O2, charge -1, SMILES CCCCC/C=C\C/C=C\CCCCCCCC(=O)[O-]
- H(+) (MNXM1; mnx:PROTON), H, charge 1, SMILES [H+]
- CoA (MNXM727276; chebi:57287), C21H32N7O16P3S, charge -4, SMILES CC(C)(COP(=O)([O-])OP(=O)([O-])OC[C@H]1O[C@@H](N2C=NC3=C2N=CN=C3N)[C@H](O)[C@@H]1OP(=O)([O-])[O-])[C@@H](O)C(=O)NCCC(=O)NCCS
- (9Z,12Z)-octadecadienoyl-CoA (MNXM735506; chebi:57383), C39H62N7O17P3S, charge -4, SMILES CCCCC/C=C\C/C=C\CCCCCCCC(=O)SCCNC(=O)CCNC(=O)[C@H](O)C(C)(C)COP(=O)([O-])OP(=O)([O-])OC[C@H]1O[C@@H](N2C=NC3=C2N=CN=C3N)[C@H](O)[C@@H]1OP(=O)([O-])[O-]
- H2O (WATER; mnx:WATER), H2O, charge 0, SMILES [H]O[H]
EC numbers: 3.1.2; 3.1.2.-; 3.1.2.2 (palmitoyl-CoA hydrolase); 3.1.2.20 (acyl-CoA hydrolase)

The same reaction in each source database:
- BiGG FACOAE1829Z12Z (Linoleoyl-CoA hydrolase (18:2(9Z,12Z))): Coenzyme A + H+ + Linoleic acid (all cis C18:2) n-6 = H2O H2O + Linoleic coenzyme A
- KEGG R08177 (linoleoyl-CoA hydrolase): Linoleoyl-CoA + H2O <=> CoA + Linoleate
- MetaCyc LINOLEOYL-RXN: linoleoyl-CoA + H2O => H+ + linoleate + coenzyme A
- Rhea 40143: (9Z,12Z)-octadecadienoyl-CoA + H2O = (9Z,12Z)-octadecadienoate + CoA + H(+)
- SABIO-RK 6586: H2O + Linoleoyl-CoA = Coenzyme A + Linoleate
- ModelSEED rxn11712 (Linoleoyl-CoA hydrolase; R08177): H2O + Linoleoyl-CoA = CoA + H+ + Linoleate
- ModelSEED rxn32988 (Linoleoyl-CoA hydrolase; rxn984_x): H2O + Linoleoyl-CoA = CoA + H+ + Linoleate
- ModelSEED rxn37686 (LINOLEOYL-RXN.r; Linoleoyl-CoA hydrolase): H2O + Linoleoyl-CoA = CoA + H+ + Linoleate
